20-Hydroxyecdysone Protects against Oxidative Stress-Induced Neuronal Injury by Scavenging Free Radicals and Modulating NFKB and JNK Pathways
20-Hydroxyecdysone Protects against Oxidative Stress-Induced Neuronal Injury by Scavenging Free Radicals and Modulating NF-κB and JNK Pathways. Jun Hu, et al. PLoS One. 2012;7(12):e50764. PMC3519785, F10

Ischemia induces intracellular ROS accumulation, antioxidant potential descent and lipid peroxidation, which causes Intracellular oxidative stress. Further, oxidative stress leads to elevation of intracellular [Ca2+]i, the increases in NO production by NF-κB/iNOS pathway and the activation of ASK1-MKK4/7 -JNK stress signaling pathway in cells. Finally, the above changes cause cell death. However, 20E markedly attenuates the above changes and protect from cell death.
